C1b-C2b:*-*:C1b+C2b-C2b+C2b; C1b-C2b:*-*:C1b+C2b-C2b+C2b; C1b-C2b:*-*:C1b+C2b-C2b+C2b; C1b-C2b:*-*:C1b+C2b-C2b+C2b; C1b-C2b:*-*:C1b+C2b-C2b+C2b; C1b-C2b:*-*:C1b+C2c-C2b+C2c; C1b-C2b:*-*:C1b+C2c-C2b+C2c; C1b-C2b:*-*:C1b+C2c-C2b+C2c; C1b-C2b:*-*:C1b+C2c-C2b+C2c; C1b-C2b:*-*:C1b+C2c-C2b+C2c; C2b-C2b:*-*:C2b+C2b-C2b+C2b; C2b-C2b:*-*:C2b+C2b-C2b+C2b
KEGG reaction class RC02613 (atom-type changes at the reaction centre, the different atoms and the matched atoms)

[Substrate-product pairs]
15-cis-Phytoene / 3,4-Dehydrolycopene

[Reactions]
15-cis-Phytoene + 5 Acceptor <=> 3,4-Dehydrolycopene + 5 Reduced acceptor (R09703)
